Organism: Homo sapiens

Regulation collected from pathway and interaction resources:
1. Signalling regulators without a cited paper, each inhibits [this gene product]: LTF [Wang]
2. CEBPB (CCAAT/enhancer-binding protein beta) induces transcription of [this gene product] [ExTRI, TRRUST, DoRothEA confidence D; PMID 10855690, 7818522]
3. NFIC (Nuclear factor 1 C-type) induces transcription of [this gene product] [DoRothEA-A, HTRI, HTRIdb, TRRUST, DoRothEA confidence A; PMID 10715552]
4. NR3C1 (Glucocorticoid receptor) induces transcription of [this gene product] [ExTRI, NTNU.Curated; PMID 3004851]
5. TFAP2A (Transcription factor AP-2-alpha) induces transcription of [this gene product] [DoRothEA-A, HTRI, HTRIdb, TRRUST, DoRothEA confidence A; PMID 10715552]
6. Binding partners, no direction known: FOS [KEGG]; MET [SPIKE; PMID 7731718]; POU1F1 [KEGG]; PSMD9 [IntAct, LMPID; PMID 25009770]; SLC20A1 [KEGG]; SMAD4 [HPRD, SPIKE; PMID 15231748, 16189514]; SMAD9 [HPRD, SPIKE; PMID 15231748, 16189514]

Intercellular roles and location: extracellular, intracellular, ligand, secreted

Target: CSH1
Identifier: P0DML2
Protein name: Chorionic somatomammotropin hormone 1